Organism: Arabidopsis thaliana
Source: PlantGSEA

Genes (155):
AAO3, ABA2, AGL12, AGP19, AlaAT1, ANAC026, APK4, ARGAH1, ARGAH2, ARR3, ARR4, AT1G02710, AT1G11370, AT1G24110, AT1G29490, AT1G33930, AT1G48800, AT2G17940, AT2G24140, AT2G42480, AT2G44300, AT3G14880, AT3G24130, AT3G46960, AT4G25320,
AT4G29650, AT4G30830, AT5G02640, AT5G13350, AT5G14980, AT5G24820, AT5G51590, AT5G58680, AT5G66970, ATDUF1, ATSBT5.2, ATSERAT3;1, ATSTE14B, ATU2AF35A, BIN2, BZIP17, CAB2, CCC1, CEP3, CIPK7, CKX6, CLE12, CLE25, CLE4, CYP710A1,
CYP710A2, CYS1, DAZ2, DUF 10, DUF2, DUF4, DUF5, DUF6, DUF9, ECIP1, EXGT-A3, EXO70A1, EXO70A2, EXO70G1, EXO70G2, EXO70H7, FBD1, FKD1, GA3OX1, GAUT12, GDU1, GHR1, GRP2, HCA2, HEMD,
HMA4, HO3, HO4, INT4, KNAT4, MLO1, MLO10, MLO11, MLO12, MLO13, MLO14, MLO2, MLO3, MLO4, MSL10, MYB116, MYB3R-4, MYB77, MYB87, NAC007, NAC076, NAC101, NAC105, NF-YA5, NF-YC8,
nPAP, NRAMP4, NRT1.9, NUC-L1, NUDT11, OCT1, OFP3, OST1, PAPS1, PC-MYB1, PHO1;H1, POK2, PTR1, RAD52-1, RBCS1A, REF6, RGLG1, RGLG2, RKL1, RLK1, RLK902, RR5, RSW10, RVE1, RXF12,
S1P, SBT3.3, SBT4.12, SBT5.4, SERAT1;1, SERAT2;1, SERAT3;2, SGP1, SHP1, SLAH1, SOX, STV1, SUP, SUS5, SUS6, SYP72, TAA1, THE1, TLP1, URH1, VAT1, VND1, VND7, WOL, WOX13,
WRKY27, XIP1, XTH18, XYP2, YUC8

Set: ROOT_VASCULAR_SYSTEM
PO:0003011 root vascular system
Authors: TAIR workers
Collection: PO
